GBE1: pathway-derived functional interactions
Reactome functional interaction network. Organism: Homo sapiens.

GBE1 acts on [catalysis] GYG1, GYG2, GYS1, GYS2.
GBE1 is acted on by [expression control] HIF1A.